Pathway: protein sumoylation
Organism: Caenorhabditis elegans

Class: Protein modification

Member: SUMO-activating enzyme subunit aos-1, gene aos-1, UniProt Q17820
  Function: The dimeric enzyme acts as an E1 ligase for smo-1. It mediates ATP-dependent activation of smo-1 and formation of a thioester with a conserved cysteine residue on uba-2 (Probable).
Member: E3 SUMO-protein ligase gei-17, gene gei-17, UniProt Q94361, EC 2.3.2.-
  Function: Functions as an E3-type smo-1 ligase (PubMed:15654100, PubMed:16549501, PubMed:16701625, PubMed:25475837). Mediates smo-1 conjugation to air-2 in vitro and is required for proper chromosome alignment (PubMed:25475837). In the early embryo, specifically suppresses checkpoint activation in response to DNA damage, maybe by promoting mus-101 sumoylation (PubMed:15654100). In embryos, plays a role in determining telomere localization in the nucleus (PubMed:24297748). Acts with pie-1 to promote piRNA-mediated silencing and fertility in the adult germline (PubMed:34003111).
Member: SUMO-activating enzyme subunit uba-2, gene uba-2, UniProt Q9NAN1, EC 2.3.2.-
  Function: The dimeric enzyme acts as an E1 ligase for smo-1. It mediates ATP-dependent activation of smo-1 and formation of a thioester with a conserved cysteine residue on uba-2 (Probable).
Member: SUMO-conjugating enzyme UBC9, gene ubc-9, UniProt Q95017, EC 2.3.2.-
  Location: Nucleus envelope
  Function: Accepts the ubiquitin-like protein smo-1 from the aos-1-uba-2 E1 complex and catalyzes its covalent attachment to other proteins with the help of an E3 ligase such as gei-17. Required to sumoylate the ETS transcription factor lin-1, Polycomb protein sop-2, and intermediate filament proteins, such as ifb-1 (PubMed:15107848, PubMed:15689373, PubMed:24933177). Required for embryonic development, fertility, vulval morphogenesis, inhibition of vulval cell fates, lifespan, and neuromuscular activity.
Member: Ubiquitin-like protease 4, gene ulp-4, UniProt Q09275, EC 3.4.22.-
  Location: Cytoplasm, cytoskeleton, microtubule organizing center, centrosome. Nucleus. Cytoplasm. Mitochondrion matrix
  Function: Protease required for deconjugation of smo-1 conjugates from target proteins which is necessary for cell cycle progression (Probable) (PubMed:25475837). Required for respiration and the maintenance of normal mitochondrial homeostasis (PubMed:25187565). In response to mitochondrial stress, required for the removal of smo-1 conjugates from the transcription factor dve-1, which promotes the translocation of dve-1 from the cytosol to the nucleus to initiate the mitochondrial unfolded protein response (PubMed:30642431). Furthermore, removes the smo-1 conjugates from the transcription factor atfs-1 to promote its stability and activate the mitochondrial unfolded protein response (PubMed:30642431). Also plays a role in promoting mitochondrial unfolded protein response-mediated innate immunity following infection with P.aeruginosa (PubMed:30642431).
  Evidence for the pathway: experimental (PMID:30642431)
